Glycerophospholipid metabolism in Haemophilus influenzae (strain PittEE)

Class: Membrane lipid metabolism

Member: Glycerol-3-phosphate dehydrogenase [NAD(P)+], gene gpsA (CGSHiEE_02000), UniProt A5UAS0, EC 1.1.1.94
  dihydroxyacetone phosphate + NADH + H(+) => sn-glycerol 3-phosphate + NAD(+) [RHEA:11092]
  dihydroxyacetone phosphate + NADPH + H(+) => sn-glycerol 3-phosphate + NADP(+) [RHEA:11096]
  Location: Cytoplasm
  Function: Catalyzes the reduction of the glycolytic intermediate dihydroxyacetone phosphate (DHAP) to sn-glycerol 3-phosphate (G3P), the key precursor for phospholipid synthesis.
  Evidence for the pathway: by sequence model
